EC 5.4.99.1: Methylaspartate mutase (BRENDA) (part 1 of 2)
Reaction: L-threo-3-methylaspartate = L-glutamate
Class: Isomerases > Intramolecular transferases > Transferring other groups
Synonyms: AdoCbl-dependent glutamate mutase, Glm, GlmS, Glutamate isomerase, Glutamate mutase, Glutamic acid isomerase, Glutamic acid mutase, Glutamic isomerase, Glutamic mutase, Methylaspartic acid mutase, Mutase, methylaspartate, SanU, SanV
BRENDA pathways: glutamate and glutamine metabolism; methylaspartate cycle
KEGG pathways: C5-Branched dibasic acid metabolism; Glyoxylate and dicarboxylate metabolism; Microbial metabolism in diverse environments
MetaCyc pathways: L-glutamate degradation VI (to pyruvate); L-isoleucine biosynthesis III; methylaspartate cycle

Protein in Clostridium cochlearium: studied in [Bothe 1998, Switzer 1982, Barker 1972, Buckel 1996, Leutbecher 1992, Zelder 1994, Roymoulik 2000, Huhta 2002, Xia 2004, Madhavapeddi 2001, Gruber 2002, Hoffmann 1999, Chih 2000, Roymoulik 1999, Reitzer 1999, Sension 2004, Patwardhan 2007, Yoon 2006, Cheng 2007, Sandala 2007, Rommel 2011, Rommel 2012]; recombinant enzyme expressed in Escherichia coli [Chen 1997, Reitzer 1998]; expression in Escherichia coli as fusion protein [Cheng 2004, Brooks 2005, Cheng 2005, Sension 2005]; glmE (P80077), glmS (P80078) (glmE (P80077): methylaspartate mutase E chain (subunit epsilon); glmS (P80078): methylaspartate mutase S chain (subunit sigma)) [Kozlowski 2010]
Reaction and mechanism in Clostridium cochlearium: L-threo-3-methylaspartate = L-glutamate (the reaction is initiated through hydrogen atom abstraction from C-4 of Glu by 5'-deoxyadenosyl radical which is derived by homolysis of the Co-C sigma-bond of coenzyme B12) [Bothe 1998]; L-threo-3-methylaspartate = L-glutamate (the 4-glutamyl radical is an intermediate in the carbon skeleton rearrangement catalyzed the enzyme) [Bothe 1998]; L-threo-3-methylaspartate = L-glutamate (requires Co(II) for coordiation of the acrylate, in order to enable the addition of the radical fragment to the alpha-carbon of this intermediate, leading to the branched product) [Buckel 1996]; L-threo-3-methylaspartate = L-glutamate (the catalytic mechanism proceeds via a fragmentation/recombination sequence with intermediates stabilized by partial protonation/deprotonation) [Gruber 2002]; L-threo-3-methylaspartate = L-glutamate (kinetic study of tritium effects, reaction has a late transition state) [Cheng 2004]; L-threo-3-methylaspartate = L-glutamate (study of Co-C bond activation, cofactor/active site interactions give rise to a fairly uniform stabilization of the Co 3d orbitals) [Brooks 2005]; L-threo-3-methylaspartate = L-glutamate (kinetic study of deuterium effects, an isotopically insensitive step is partially rate-determining) [Cheng 2005]; L-threo-3-methylaspartate = L-glutamate (no significant activation of coenzyme adenosylcobalamin in absence of substrate) [Sension 2004]; L-threo-3-methylaspartate = L-glutamate (motions of the 5-hydrogen atoms are coupled in the transition state to the motion of the hydrogen undergoing transfer, in a reaction that involves a large degree of quantum tunneling) [Cheng 2007]; L-threo-3-methylaspartate = L-glutamate (radical mechanism of the conversion of glutamate to methylaspartate catalyzed by glutamate mutase by quantum mechanical/molecular mechanical simulations based on density functional theory, crystal structure analysis) [Rommel 2011]; L-threo-3-methylaspartate = L-glutamate (conversion of glutamate to methylaspartate catalyzed by glutamate mutase is investigated by quantum mechanical/molecular mechanical simulations based on coupled cluster and density functional calculations, overview. Binding of the Glu substrate induces a homolytic cleavage of the cobalt-carbon bond of the cofactor, which yields a 5'-deoxyadenosyl radical and cob(II)alamin, atom tunneling mechanism) [Rommel 2012]
Natural substrates and products in Clostridium cochlearium: Glu -> ? (energy-yielding fermentation of Glu) [Switzer 1982]; Glu -> ? [Barker 1972]; Glu -> ? (first step in Glu fermentation pathway) [Zelder 1994]; (2S,3S)-3-methylaspartate <=> L-glutamate [Rommel 2012]
Substrates and products in Clostridium cochlearium: L-Glu -> threo-3-Methylaspartate [Bothe 1998, Switzer 1982, Barker 1972, Buckel 1996, Leutbecher 1992, Reitzer 1998, Zelder 1994]; L-threo-3-methylaspartate -> L-glutamate [Switzer 1982, Barker 1972, Chen 1997, Leutbecher 1992, Rommel 2011]; L-Glu -> threo-3-Methylaspartate (product: (2S,3S)-3-methylaspartate) [Chen 1997]; L-2-hydroxyglutarate -> L-threo-3-methylmalate (rate-limiting step is most likely the rearrangement of the 2-hydroxyglutaryl radical to the 3-methylmalyl radical) [Roymoulik 2000]; L-glutamate -> L-threo-3-methylaspartate [Xia 2004, Madhavapeddi 2001, Hoffmann 1999]; the catalytic mechanism proceeds via a fragmentation/recombination sequence with intermediates stabilized by partial protonation/deprotonation [Gruber 2002]; L-glutamate -> L-threo-3-methylaspartate (kinetic competence of acrylate and glycyl radical as intermediates in the rearrangement of glutamate to methylaspartate) [Chih 2000]; L-threo-3-methylaspartate <=> L-glutamate [Patwardhan 2007]; (S)-2-hydroxyglutarate -> (2S,3S)-3-methylmalate (product: analysis of the energy profile for the various intermediate steps of reaction) [Sandala 2007]; L-Glu -> threo-3-Methylaspartate (high-level quantum chemistry calculations on catalytic reaction. Overall reaction is exothermic by 5.2 kJ per mol, while the equilibrium for the reaction in aqueous solution lies in the opposite direction) [Sandala 2007]; L-Glu <=> L-threo-3-methylaspartate [Kozlowski 2010]
Cofactors in Clostridium cochlearium: Cobalamin (dependent on) [Bothe 1998, Buckel 1996, Zelder 1994]; Cobalamin [Switzer 1982, Barker 1972]; Cobalamin (the weakly associated subunits E and S combine to form the coenzyme binding site. Interactions between the protein and the adenosyl moiety do not serve to weaken the cobalt-carbon bond in the ground state, variation of the apparent Km-value for adenosylcobalamine with protein concentration. Km: 0.0055 mM in the reaction with L-Glu, Km: 0.0031 mM in the reaction with (2S,3S)-3-methylaspartate, genetically engineered enzyme with S subunit fused to the C-terminus of the E subunit through an 11 amino acid (Gly-Gln)5-Gly linker segment) [Chen 1997]; Cobalamin (requires Co(II) for coordination of the acrylate, in order to enable the addition of the radical fragment to the alpha-carbon of this intermediate, leading to the branched product) [Buckel 1996]; Cobalamin (component S binds coenzyme B12) [Zelder 1994]; adenosylcobalamin (Km-value for wild-type enzyme is 0.005 mM. No cob(II)alamin detected in UV-visible spectrum of mutant enzymes R100M and R100Y. In mutant enzyme R100K cob(II)alamin accumulates to a concentration similar to that of the wild-type enzyme, homolysis of the coenzyme is slower by an order of magnitude, compared to wild-type enzyme. Mutant does not exhibit the very large deuterium isotope effects that are observed for homolysis of the coenzyme when the wild-type enzyme is reacted with deuterated substrates) [Xia 2004]; adenosylcobalamin (enzyme is dependent on, KM for wild-type enzyme is 0.0055 mM) [Madhavapeddi 2001]; coenzyme B12 [Gruber 2002]; coenzyme B12 (the alpha2beta2 tetramer consists of two subunits, subunit MutS of 53600 Da and subunit GlmS of 14800 Da, whose assembly is mediated by coenzyme B12. In GlnS and MutS the sequence motif, Asp-Xaa-His-Xaa-Xaa-Gly, which includes the cobalt-coordinating histidine residue, and a predicted alpha-helical region following the motif, are present as an unstructured and highly mobile loop. In the absence of coenzyme, the B12-binding site apparently is only partially formed. Important elements of the binding site only become structured upon binding B12, these include the cobalt-coordinating histidine residue, and an alpha helix that forms one side of the cleft accomodating the nucleotide tail of the coenzyme) [Hoffmann 1999]; coenzyme B12 (each of the two independent coenzyme B12 molecules is associated with a substrate-binding site) [Reitzer 1999]; adenosylcobalamin (study of tritium isotope effects on homolysis of adenosylcobalamin) [Cheng 2004]
Cofactors in Clostridium cochlearium: adenosylcobalamin (study of Co-C bond activation, cofactor/active site interactions give rise to a fairly uniform stabilization of the Co 3d orbitals) [Brooks 2005]; adenosylcobalamin (kinetics of homolysis and recombination, ultrafast spectroscopic experiments, no significant activation of coenzyme in absence of substrate) [Sension 2004]; adenosylcobalamin (investigation of photolysis by transient absorption spectroscopy. Metal-to-ligand charge transfer intermediate decays to form cob(II)alamin with a time constand of 105 ps) [Sension 2005]; adenosylcobalamin [Kozlowski 2010]; adenosylcobalamin (dependent on, binding structure, modeling, overview) [Rommel 2011]; 5'-deoxyadenosylcobalamin (dependent on) [Rommel 2012]
Inhibitors (-) in Clostridium cochlearium: (2S,3R)-3-Fluoroglutamate [Leutbecher 1992]; (2S,4S)-4-Fluoroglutamate [Leutbecher 1992]; (S)-3-Methylitaconate [Leutbecher 1992]; 2-Methyleneglutaric acid [Leutbecher 1992, Zelder 1994]; Itaconic acid [Leutbecher 1992]; (2S,4S)-4-Fluoroglutamic acid [Reitzer 1998]; 2-Methyleneglutarate (binding of the 2-methyleneglutarate to glutamate mutase initiates homolysis of adensosylcobalamin, irreversible inhibition) [Huhta 2002]; 2-oxoglutarate inactivates, formation of the C-4 radical of 2-oxoglutarate is a facile process, but it does not undergo further reactions [Roymoulik 1999]; 2-thiolglutarate (competitive. 2-Thiolglutarate elicits cobalt-carbon bond homolysis and the formation of 5-deoxyadenosine. 2-Thiolglutarate first forms a thiolglutaryl radical at C-4 that then undergoes fragmentation to produce acrylate and the sulfur-stabilized thioglycolyl radical which accumulates on the enzyme) [Yoon 2006]; (S)-2-thiolglutaric acid (high-level quantum chemical calculations of reaction intermediates) [Sandala 2007]; 2-ketoglutaric acid (high-level quantum chemical calculations of reaction intermediates) [Sandala 2007]
Ki in Clostridium cochlearium: 0.05 mM for 2-thiolglutarate (pH 7.0) [Yoon 2006]
KM in Clostridium cochlearium: 0.5 mM for L-threo-3-methylaspartate [Switzer 1982, Barker 1972, Leutbecher 1992]; 1.5 mM for L-Glu [Switzer 1982, Barker 1972, Leutbecher 1992]; 0.14 mM for L-threo-3-methylaspartate (genetically engineered enzyme with S subunit fused to the C-terminus of the E-subunit through an 11 amino acid (Gly-Gln)5-Gly linker segment) [Chen 1997]; 0.58 mM for L-Glu (genetically engineered enzyme with S subunit fused to the C-terminus of the E-subunit through an 11 amino acid (Gly-Gln)5-Gly linker segment) [Chen 1997]; 1.2 mM for L-2-hydroxyglutarate (pH 7.0) [Roymoulik 2000]; 0.58 mM for L-glutamate (25°C, wild-type enzyme) [Xia 2004]; 7.6 mM for L-glutamate (25°C, mutant enzyme R100Y) [Xia 2004]; 10 mM for L-glutamate (25°C, mutant enzyme R100K) [Xia 2004]; 13 mM for L-glutamate (25°C, mutant enzyme R100M) [Xia 2004]; 0.24 mM for L-glutamate (23°C, mutant enzyme E171Q) [Madhavapeddi 2001]; 0.38 mM for L-glutamate (23°C, mutant enzyme E171D) [Madhavapeddi 2001]; 0.58 mM for L-glutamate (23°C, wild-type enzyme) [Madhavapeddi 2001]; 0.65 mM for L-glutamate (23°C, mutant enzyme E171A) [Madhavapeddi 2001]; 1.07 mM for L-glutamate (23°C, mutant enzyme E171N) [Madhavapeddi 2001]; 0.14 mM for L-threo-3-methylaspartate (wild-type, pH 7.0) [Patwardhan 2007]; 9.5 mM for L-threo-3-methylaspartate (mutant R100K, pH 7.0) [Patwardhan 2007]
kcat in Clostridium cochlearium: 5.8 s-1 for L-Glu (genetically engineered enzyme with S subunit fused to the C-terminus of the E subunit through an 11 amino acid (Gly-Gln)5-Gly linker segment) [Chen 1997]; 5.8 s-1 for (2S,3S)-3-methylaspartate (genetically engineered enzyme with S subunit fused to the C-terminus of the E subunit through an 11 amino acid (Gly-Gln)5-Gly linker segment) [Chen 1997]; 0.05 s-1 for L-2-hydroxyglutarate (pH 7.0) [Roymoulik 2000]; 0.0181 s-1 for L-glutamate (25°C, mutant enzyme R100Y) [Xia 2004]; 0.0211 s-1 for L-glutamate (25°C, mutant enzyme R100M) [Xia 2004]; 0.048 s-1 for L-glutamate (25°C, mutant enzyme R100K) [Xia 2004]; 5.8 s-1 for L-glutamate (25°C, wild-type enzyme) [Xia 2004]; 0.025 s-1 for L-glutamate (23°C, mutant enzyme E171N) [Madhavapeddi 2001]; 0.11 s-1 for L-glutamate (23°C, mutant enzyme E171Q) [Madhavapeddi 2001]; 0.21 s-1 for L-glutamate (23°C, mutant enzyme E171A) [Madhavapeddi 2001]; 3-6 s-1 for L-glutamate (23°C, mutant enzyme E171D) [Madhavapeddi 2001]; 3.19 s-1 for L-glutamate (23°C, mutant enzyme E171D) [Madhavapeddi 2001]; 5.8 s-1 for L-glutamate (23°C, wild-type enzyme) [Madhavapeddi 2001]; 0.073 s-1 for L-threo-3-methylaspartate (mutant R100K, pH 7.0) [Patwardhan 2007]; 5.4 s-1 for L-threo-3-methylaspartate (wild-type, pH 7.0) [Patwardhan 2007]
Function in Clostridium cochlearium: residue Glu117 and the arginine claw have a strong influence, and also residues Glu 214, Lys 322, Gln 147, Glu 330, Lys 326, and Met 294 play a catalytic role. The arginine claw keeps the intermediates in place and is probably responsible for the enantioselectivity. Glu 171 temporarily accepts a proton from the glutamyl radical intermediate and donates it back at the end of the reaction [Rommel 2011]
Variants in Clostridium cochlearium: the S subunit is genetically fused to the C-terminus of the E subunit through an 11 amino acid 5-Gly linker segment. The affinity of adenosylcobalamine is unchanged, but the turnover-number and the Km-value for Glu in the conversion of L-Glu to (2S,3S)-3-methylaspartate are decreased by about a third [Chen 1997]; R100K (cob(II)alamin accumulates to a concentration similar to that of the wild-type enzyme, homolysis of the coenzyme is slower by an order of magnitude, compared to wild-type enzyme, glutamate binding is significantly weakened. Mutant does not exhibit the very large deuterium isotope effects that are observed for homolysis of the coenzyme when the wild-type enzyme is reacted with deuterated substrates. Km-value for glutamate is reduced 121fold compared to wild-type enzyme, KM-value for glutamate is increased 17fold compared to wild-type enzyme) [Xia 2004]; R100M (no cob(II)alamin detected in UV-visible spectrum. Km-value for glutamate is reduced 276fold compared to wild-type enzyme, KM-value for glutamate is increased 13fold compared to wild-type enzyme) [Xia 2004]; R100Y (no cob(II)alamin detected in UV-visible spectrum. Km-value for glutamate is reduced 322fold compared to wild-type enzyme, KM-value for glutamate is increased 17fold compared to wild-type enzyme) [Xia 2004]; E171A (turnover number for glutamate is reduced 27.6fold, KM-value is increased 1.1fold, Km-value for adenosylcobalamin is reduced 1.23fold) [Madhavapeddi 2001]; E171D (turnover number for glutamate is reduced 1.8fold, KM-value is reduced 1.54fold, Km-value for adenosylcobalamin is reduced 2.7fold) [Madhavapeddi 2001]; E171N (turnover number for glutamate is reduced 232fold, KM-value is increased by 1.8fold, Km-value for adenosylcobalamin is reduced 1.4fold) [Madhavapeddi 2001]; E171Q (turnover number for glutamate is reduced 53fold, KM-value is reduced 2.4fold, Km-value for adenosylcobalamin is reduced 2fold, mutant enzyme is independent of pH) [Madhavapeddi 2001]; R100K (mutation significantly impairs the ability of enzyme to catalyze the rearrangement of substrate radical to product radical) [Patwardhan 2007]
Subunits in Clostridium cochlearium: enzyme is composed of two components: E, a dimer, epsilon2, and S, a monomer, sigma = 14700 [Buckel 1996]; x * component E = MW 50000 + x * component S = 6000, SDS-PAGE [Leutbecher 1992]; component E is a dimer, epsilon2, with epsilon = MW 53500, + component S is a monomer, sigma = 14800 [Zelder 1994]
pH optimum in Clostridium cochlearium: 7 (protein with the S subunit genetically fused to the C-terminus of the E-subunit through an 11 amino acid (Gly-Gln)5-Gly linker segment) [Chen 1997]; 8-8.5 (wild type enzyme) [Chen 1997]; 8 [Madhavapeddi 2001]
pH range in Clostridium cochlearium: 6.5-8.7 (pH 6.5: about 50% of maximal activity, pH 8.7: about 80% of maximal activity) [Madhavapeddi 2001]
Crystal structure in Clostridium cochlearium: crystallization of component S, hanging drop method, polyethylene glycol 4000 as precipitant [Reitzer 1998]; recombinant enzyme [Reitzer 1998]; crystal structure of inactive recombinant enzyme reconstituted with either cyanocobalamin or methylcobalamin, hanging-drop method [Reitzer 1999]
Cloning in Clostridium cochlearium: polypeptide chains sigma and epsilon expressed in Escherichia coli [Buckel 1996]; expression in Escherichia coli [Reitzer 1998]; overexpression of polypeptide chains sigma and epsilon in Escherichia coli [Zelder 1994]
Purification in Clostridium cochlearium: purification of component E and component S [Leutbecher 1992, Zelder 1994]
Names used in Clostridium cochlearium: Glm [Reitzer 1999, Kozlowski 2010]; Glutamate mutase [Kozlowski 2010, Rommel 2011, Rommel 2012]

Protein in Clostridium tetanomorphum: studied in [Eagar 1972, Barker 1969, Switzer 1982, Barker 1985, Barker 1972, Marsh 1995, Hartzoulakis 1994, Buckel 1996, Holloway 1996a, Holloway 1996b, Holloway 1994, Tollinger 1998, Hoffmann 2001, Tollinger 2001, Weng 2006, Chen 2008]; glmS (Q05488), glmE (Q05509) (small sigma subunit and large epsilon subunit, respectively) [Wang 2015]
Reaction and mechanism in Clostridium tetanomorphum: L-threo-3-methylaspartate = L-glutamate (mechanism) [Eagar 1972, Barker 1972, Hartzoulakis 1994]; L-threo-3-methylaspartate = L-glutamate (hydrogen transfer occurs directly between coenzyme and product and provides no evidence for the formation of a protein radical) [Marsh 1995]; L-threo-3-methylaspartate = L-glutamate (requires Co(II) for coordiation of the acrylate, in order to enable the addition of the radical fragment to the alpha-carbon of this intermediate, leading to the branched product) [Buckel 1996]
Natural substrates and products in Clostridium tetanomorphum: Glu -> ? (energy-yielding fermentation of Glu) [Switzer 1982]; Glu -> ? (initial reaction in anaerobic degradation of Glu) [Barker 1985]; Glu -> ? [Barker 1972]; L-threo-3-methylaspartate <=> L-glutamate [Wang 2015]
Substrates and products in Clostridium tetanomorphum: L-Glu -> threo-3-Methylaspartate [Eagar 1972, Barker 1969, Barker 1985, Marsh 1995, Buckel 1996, Holloway 1996a, Holloway 1996b, Holloway 1994, Tollinger 1998]; L-threo-3-methylaspartate -> L-glutamate [Barker 1969, Switzer 1982, Barker 1985, Barker 1972]; L-Glu -> threo-3-Methylaspartate (in the reverse reaction: erythro-3-methylaspartate does not serve as substrate) [Switzer 1982]; L-Glu -> threo-3-Methylaspartate (L-) [Switzer 1982]; L-Glu -> threo-3-Methylaspartate (r) [Barker 1972]; L-Glu -> threo-3-Methylaspartate (equilibrium favours glutamate formation) [Barker 1972]; L-Glu -> threo-3-Methylaspartate (product: (2S,3S)-3-methylaspartate) [Hartzoulakis 1994]; L-glutamate -> threo-3-methyl-L-aspartate [Chen 2008]
Cofactors in Clostridium tetanomorphum: Cobalamin (dependent on) [Eagar 1972, Hartzoulakis 1994, Buckel 1996, Holloway 1996a, Holloway 1996b, Tollinger 1998]; Co-Deoxycobalamin (essential for the reaction) [Barker 1969]; Cobalamin [Switzer 1982]; Cobalamin (and at least seven analogs containing bases other than dimethylbenzimidazolyl can serve as coenzymes) [Barker 1985, Barker 1972]; Cobalamin (requires Co(II) for coordination of the acrylate, in order to enable the addition of the radical fragment to the alpha-carbon of this intermediate, leading to the branched product) [Buckel 1996]; Cobalamin (coenzyme binding and catalysis is very sensitive to mutations at position 15) [Holloway 1996b]; Cobalamin (the major part of component S is preorganized for vitamin B12 binding, but the B12-binding site itself is only partially formed. Upon binding B12, important elements of the binding site appear to become structured, including an alpha-helix that forms one side of the cleft accomodating the nucleotide 'tail' of the cofactor) [Tollinger 1998]; coenzyme B12 [Hoffmann 2001]; coenzyme B12 the coenzyme B12-binding subunit traps the nucleotide moiety of coenzyme B12 [Tollinger 2001]; adenosylcobalamin (dependent on) [Chen 2008]; coenzyme B12 (adenosylcobalamin, the concentration of internal coenzyme B12 is crucial for the full activity of B12-dependent enzyme) [Wang 2015]
Activators (+) in Clostridium tetanomorphum: overview: activity with modified coenzymes [Switzer 1982]; 2-mercaptoethanol (component S requires treatment with 2-mercaptoethanol to show maximal activity. Component E does not require this treatment) [Barker 1985]; Benzimidazolribofuranosyl-adenosylcobinamide (can serve as cofactor, Km-value in reaction with L-Glu, fusion protein in which the cobalamin-binding subunit is linked to the catalytic subunit: 0.0048 mM. Km-value in reaction with L-Glu, wild-type enzyme: 0.0005 mM) [Holloway 1996a]
Inhibitors (-) in Clostridium tetanomorphum: iodoacetate (component S is inhibited, component E is not inhibited) [Barker 1985]; (2S)-Homocysteic acid [Hartzoulakis 1994]; (2S,3R)-3-Methylglutamate [Hartzoulakis 1994]; (2S,3S)-3-Methylglutamate [Hartzoulakis 1994]; (2S,4S)-4-Fluoroglutamic acid [Hartzoulakis 1994]; (S)-3-Methylitaconic acid [Hartzoulakis 1994]; 1-Bromo-cyclopropane-cis-1,2-diacidic acid [Hartzoulakis 1994]; 1-Bromo-cyclopropane-trans-1,2-diacidic acid [Hartzoulakis 1994]; 2-Bromo-2,3-Methanosuccinic acid [Hartzoulakis 1994]; 2-Methyleneglutaric acid [Hartzoulakis 1994]; Itaconic acid [Hartzoulakis 1994]; iodoacetate (specifically alkylates Cys15 in enzyme component S with concomitant irreversible loss of enzyme activity) [Holloway 1996b]
KM in Clostridium tetanomorphum: 0.5 mM for L-threo-3-methylaspartate [Barker 1969, Switzer 1982, Barker 1985, Barker 1972]; 1.5 mM for L-Glu [Barker 1969, Switzer 1982, Barker 1985, Barker 1972]; Km values for modified coenzymes [Switzer 1982]; 1.2 mM for L-Glu (reaction with benzimidazolribofuranosyl-adenosylcobinamide, wild-type enzyme and fusion protein in which the cobalamin-binding subunit is linked to the catalytic subunit) [Holloway 1996a]
kcat in Clostridium tetanomorphum: 0.65 s-1 for L-Glu (reaction of L-Glu with benzimidazolribofuranosyl-adenosylcobinamide, fusion protein in which the cobalamin-binding subunit is linked to the catalytic subunit) [Holloway 1996a]; 20 s-1 for L-Glu (reaction of L-Glu with benzimidazolribofuranosyl-adenosylcobinamide, wild-type enzyme) [Holloway 1996a]
Specific activity in Clostridium tetanomorphum: component E [Holloway 1994]
Function in Clostridium tetanomorphum: identification of the reactivating factor of glutamate mutase, MutL. MutL regenerates glutamate mutase and releases inactive coenzyme from the inactive glutamate mutase-adenosylcobalamine complex. Reactivation of the spontaneous inactive mutase (mutase-X-Cbl) and inactive form B12 binding with mutase (mutase-CNCbl) in presence of ATP and coenzyme B12 by MutL [Wang 2015]
Variants in Clostridium tetanomorphum: fusion protein in which the cobalamin-binding subunit is linked to the catalytic subunit [Holloway 1996a]; C15A (Cys15Ser and Cys15Ala of enzyme component S are active, but exhibit decreased maximal velocity and increased apparent Km-value for adenosylcobalamin. Mutants Cys15Asp and Cys15Asn of component S of the methylaspartate are inactive) [Holloway 1996b]; C15N (Cys15Ser and Cys15Ala of enzyme component S are active, but exhibit decreased maximal velocity and increased apparent Km-value for adenosylcobalamin. Mutants Cys15Asp and Cys15Asn of component S of the methylaspartate are inactive) [Holloway 1996b]; C15S (Cys15Ser and Cys15Ala of enzyme component S are active, but exhibit decreased maximal velocity and increased apparent Km-value for adenosylcobalamin. Mutants Cys15Asp and Cys15Asn of component S of the methylaspartate are inactive) [Holloway 1996b]; production of mesaconate in Escherichia coli by engineered glutamate mutase pathway, establishment of mesaconate pathway in Escherichia coli. First, glutamate is synthesized from glucose via glycolysis and TCA cycle.Then glutamate is converted into 3-methylaspartate by glutamate mutase. Finally, mesaconate is formed by elimination of ammonia from 3-methylaspartate via MAL. Since Escherichia coli does not contain glutamate mutase and 3-methylaspartate ammonia lyase, the two enzymes from Clostridium tetanomorphum are heterologously expressed. To increase the flux from glutamate to mesaconate, two effective strategies are employed to optimize the critical enzyme activity in the pathway: one is regenerating inactive mutase. The other is enhancing the availability of glutamate mutase (stability) and coenzyme B12 (regeneration). For the highest mesaconate production strain EM9, the consumed glutamate is 6.91 g/l (40.9 mM) and mesaconate titer is 7.81 g/l (60 mM). The GlmE from Clostridium cochlearium shows best performance in mesaconate titer because GlmE is more stable than MutE [Wang 2015]
Subunits in Clostridium tetanomorphum: the enzyme consists of two separable proteins called component E and component S, MW of component E determined by ultracentrifugation is 128000, the molecular weight of component S determined by ultracentrifugation is 17000 [Barker 1969]; enzyme is composed of two components: E, a dimer, epsilon2, and S, a monomer, sigma = 14700 [Buckel 1996]; tetramer (2 * 14800, B12-binding component S, + 2 * 53700, component E) [Tollinger 1998]; heterodimer (1 * 53700 + 1 * 14000, two weakly-associating subunits, MutS and MutE, combine with adenosylcobalamin to form the active holoenzyme) [Chen 2008]; heterodimer (the enzyme contains a small sigma subunit and a large epsilon subunit) [Wang 2015]
Molecular weight in Clostridium tetanomorphum: 14800 Da (2 * 14800, B12-binding component S, + 2 * 53700, component E) [Tollinger 1998]; 53700 Da (2 * 14800, B12-binding component S, + 2 * 53700, component E) [Tollinger 1998]; 14000 Da (1 * 53700 + 1 * 14000, two weakly-associating subunits, MutS and MutE, combine with adenosylcobalamin to form the active holoenzyme) [Chen 2008]; 53700 Da (1 * 53700 + 1 * 14000, two weakly-associating subunits, MutS and MutE, combine with adenosylcobalamin to form the active holoenzyme) [Chen 2008]
pH optimum in Clostridium tetanomorphum: 8.5 [Barker 1969, Switzer 1982, Barker 1985, Barker 1972]; 7.5 (assay at) [Wang 2015]
pH range in Clostridium tetanomorphum: 7.5-9 (activity drops sharply at pH 7.5 and pH 9.0) [Switzer 1982]
Temperature optimum in Clostridium tetanomorphum: 35-40 °C [Barker 1969]; 40 °C (maximal activity in a 30 min incubation period) [Barker 1969, Barker 1972]; 55 °C (maximal activity in an incubation period that is shorter than 30 min) [Barker 1969]; 38 °C [Barker 1985]; 37 °C (assay at) [Wang 2015]
Temperature range in Clostridium tetanomorphum: 25-37 °C (the reaction rate increases about 3fold when the temperature is increased from 25°C to 37°C) [Barker 1969]; 27-38 °C (27°C: about 50% of maximal activity, 38°C: maximal activity) [Barker 1985]
Thermal stability in Clostridium tetanomorphum: 55 °C (rapidly inactivated) [Barker 1972]
Storage in Clostridium tetanomorphum: -20°C, component E in presence of 50% glycerol, stable for several months [Holloway 1994]; 4°C or -20°C, component S in concentrated solution in the absence of thiols, stable for several months [Holloway 1994]

References:
[Bothe 1998] Bothe, H.; Darley, D.J.; Albracht, S.P.; Gerfen, G.J.; Golding, B.T.; Buckel, W. Identification of the 4-glutamyl radical as an intermediate in the carbon skeleton rearrangement catalyzed by coenzyme B12-dependent glutamate mutase from Clostridium cochlearium (1998), Biochemistry, 37, 4105-4113.
[Eagar 1972] Eagar, R.G.; Baltimore, B.G.; Herbst, M.M.; Barker, H.A.; Richards, J.H. Mechanism of action of coenzyme B12. Hydrogen transfer in the isomerization of beta-methylaspartate to glutamate (1972), Biochemistry, 11, 253-264.
[Barker 1969] Barker, H.A. Glutamate mutase (1969), Methods Enzymol., 13, 319-330.
[Switzer 1982] Switzer, R.L. Glutamate mutase (1982), B12 (Dolphin, D. ed. ) Wiley, New York, 2, 289-305.
[Barker 1985] Barker, H.A. beta-Methylaspartate-glutamate mutase from Clostridium tetanomorphum (1985), Methods Enzymol., 113, 121-133.
[Barker 1972] Barker, H.A. Coenzyme B12-dependent mutases causing carbon chain rearrangements (1972), The Enzymes, 3rd Ed. (Boyer, P. D. , ed. ), 6, 509-537.
[Marsh 1995] Marsh, E.N.G. Tritium isotope effects in adenosylcobalamin-dependent glutamate mutase: implications for the mechanism (1995), Biochemistry, 34, 7542-7547.
[Chen 1997] Chen, H.P.; Marsh, E.N.G. Adenosylcobalamin-dependent glutamate mutase: examination of substrate and coenzyme binding in an engineered fusion protein possessing simplified subunit structure and kinetic properties (1997), Biochemistry, 36, 14939-14945.
[Hartzoulakis 1994] Hartzoulakis, B.; Gani, D. The mechanism of glutamate mutase: an unusually substrate-specific enzyme (1994), Proc. Indian Acad. Sci. Chem. Sci., 106, 1165-1176.
[Buckel 1996] Buckel, W.; Golding, B.T. Glutamate and 2-methyleneglutarate mutase: from microbial curiosities to paradigms for coenzyme B12-dependent enzymes (1996), Chem. Soc. Rev., 25, 329-337.
[Holloway 1996a] Holloway, D.E.; Harding, S.E.; Marsh, E.N.G. Adenosylcobalamin-dependent glutamate mutase: properties of a fusion protein in which the cobalamin-binding subunit is linked to the catalytic subunit (1996), Biochem. J., 320, 825-830.
[Holloway 1996b] Holloway, D.E.; Chen, H.P.; Marsh, E.N.G. Carboxymethylation of MutS-cysteine-15 specifically inactivates adenosylcobalamin-dependent glutamate mutase (1996), J. Biol. Chem., 271, 29121-29125.
[Holloway 1994] Holloway, D.E.; Marsh, E.N.G. Adenosylcobalamin-dependent glutamate mutase from Clostridium tetanomorphum. Overexpression in Escherichia coli, purification, and characterization of the recombinant enzyme (1994), J. Biol. Chem., 269, 20425-20430.
[Leutbecher 1992] Leutbecher, U.; B๖cher, R.; Linder, D.; Buckel, W. Glutamate mutase from Clostridium cochlearium (1992), Eur. J. Biochem., 205, 759-765.
[Reitzer 1998] Reitzer, R.; Krasser, M.; Jogl, G.; Buckel, W.; Bothe, H.; Kratky, C. Crystallization and preliminary X-ray analysis of recombinant glutamate mutase and of the isolated component S from Clostridium cochlearium (1998), Acta Crystallogr. Sect. D, 54, 1039-1042.
[Zelder 1994] Zelder, O.; Beatrix, B.; Leutbecher, U.; Buckel, W. Characterization of the coenzyme-B12-dependent glutamate mutase from Clostridium cochlearium produced in Escherichia coli (1994), Eur. J. Biochem., 226, 577-585.
[Tollinger 1998] Tollinger, M.; Konrat, R.; Hilbert, B.H.; Marsh, E.N.; Krautler, B. How a protein prepares for B12 binding: structure and dynamics of the B12-binding subunit of glutamate mutase from Clostridium tetanomorphum (1998), Structure, 15, 1021-1033.
[Roymoulik 2000] Roymoulik, I.; Moon, N.; Dunham, W.R.; Ballou, D.P.; Marsh, E.N. Rearrangement of L-2-hydroxyglutarate to L-threo-3-methylmalate catalyzed by adenosylcobalamin-dependent glutamate mutase (2000), Biochemistry, 39, 10340-10346.
[Huhta 2002] Huhta, M.S.; Ciceri, D.; Golding, B.T.; Marsh, E.N. A novel reaction between adenosylcobalamin and 2-methyleneglutarate catalyzed by glutamate mutase (2002), Biochemistry, 41, 3200-3206.
[Xia 2004] Xia, L.; Ballou, D.P.; Marsh, E.N. Role of arg100 in the active site of adenosylcobalamin-dependent glutamate mutase (2004), Biochemistry, 43, 3238-3245.
[Madhavapeddi 2001] Madhavapeddi, P.; Marsh, E.N. The role of the active site glutamate in the rearrangement of glutamate to 3-methylaspartate catalyzed by adenosylcobalamin-dependent glutamate mutase (2001), Chem. Biol., 8, 1143-1149.
[Hoffmann 2001] Hoffmann, B.; Tollinger, M.; Konrat, R.; Huhta, M.; Marsh, E.N.G.; Krautler, B. A protein pre-organized to trap the nucleotide moiety of coenzyme B12: refined solution structure of the B12-binding subunit of glutamate mutase from Clostridium tetanomorphum (2001), ChemBioChem, 2, 643-655.
[Gruber 2002] Gruber, K.; Kratky, C. Coenzyme B(12) dependent glutamate mutase (2002), Curr. Opin. Chem. Biol., 6, 598-603.
[Hoffmann 1999] Hoffmann, B.; Konrat, R.; Bothe, H.; Buckel, W.; Krautler, B. Structure and dynamics of the B12-binding subunit of glutamate mutase from Clostridium cochlearium (1999), Eur. J. Biochem., 263, 178-188.
[Chih 2000] Chih, H.W.; Marsh, E.N.G. Mechanism of glutamate mutase: identification and kinetic competence of acrylate and glycyl radical as intermediates in the rearrangement of glutamate to methylaspartate (2000), J. Am. Chem. Soc., 122, 10732-10733.
[Roymoulik 1999] Roymoulik, I.; Chen, H.P.; Marsh, E.N. The reaction of the substrate analog 2-ketoglutarate with adenosylcobalamin-dependent glutamate mutase (1999), J. Biol. Chem., 274, 11619-11622.
[Tollinger 2001] Tollinger, M.; Eichmuller, C.; Konrat, R.; Huhta, M.S.; Marsh, E.N.; Krautler, B. The B(12)-binding subunit of glutamate mutase from Clostridium tetanomorphum traps the nucleotide moiety of coenzyme B(12) (2001), J. Mol. Biol., 309, 777-791.
[Reitzer 1999] Reitzer, R.; Gruber, K.; Jogl, G.; Wagner, U.G.; Bothe, H.; Buckel, W.; Kratky, C. Glutamate mutase from Clostridium cochlearium: the structure of a coenzyme B12-dependent enzyme provides new mechanistic insights (1999), Structure, 7, 891-902.
[Cheng 2004] Cheng, M.C.; Marsh, E.N. Pre-steady-state measurement of intrinsic secondary tritium isotope effects associated with the homolysis of adenosylcobalamin and the formation of 5'-deoxyadensosine in glutamate mutase (2004), Biochemistry, 43, 2155-2158.
[Brooks 2005] Brooks, A.J.; Fox, C.C.; Marsh, E.N.; Vlasie, M.; Banerjee, R.; Brunold, T.C. Electronic structure studies of the adenosylcobalamin cofactor in glutamate mutase (2005), Biochemistry, 44, 15167-15181.
[Cheng 2005] Cheng, M.C.; Marsh, E.N. Isotope effects for deuterium transfer between substrate and coenzyme in adenosylcobalamin-dependent glutamate mutase (2005), Biochemistry, 44, 2686-2691.
[Sension 2004] Sension, R.J.; Cole, A.G.; Harris, A.D.; Fox, C.C.; Woodbury, N.W.; Lin, S.; Marsh, E.N.G. Photolysis and recombination of adenosylcobalamin bound to glutamate mutase (2004), J. Am. Chem. Soc., 126, 1598-1599.
[Sension 2005] Sension, R.J.; Harris, D.A.; Stickrath, A.; Cole, A.G.; Fox, C.C.; Marsh, E.N.G. Time-resolved measurements of the photolysis and recombination of adenosylcobalamin bound to glutamate mutase (2005), J. Phys. Chem. B, 109, 18146-18152.
[Patwardhan 2007] Patwardhan, A.; Marsh, E.N. Changes in the free energy profile of glutamate mutase imparted by the mutation of an active site arginine residue to lysine (2007), Arch. Biochem. Biophys., 461, 194-199.
[Yoon 2006] Yoon, M.; Patwardhan, A.; Qiao, C.; Mansoorabadi, S.O.; Menefee, A.L.; Reed, G.H.; Marsh, E.N. Reaction of adenosylcobalamin-dependent glutamate mutase with 2-thiolglutarate (2006), Biochemistry, 45, 11650-11657.
[Cheng 2007] Cheng, M.C.; Marsh, E.N. Evidence for coupled motion and hydrogen tunneling of the reaction catalyzed by glutamate mutase (2007), Biochemistry, 46, 883-889.
[Weng 2006] Weng, Y.; Hsu, F.; Yang, W.; Chen, H. Optimization of the overexpression of glutamate mutase S component under the control of T7 system by using lactose and IPTG as the inducers (2006), Enzyme Microb. Technol., 38, 465-469.
[Sandala 2007] Sandala, G.M.; Smith, D.M.; Marsh, E.N.; Radom, L. Toward an improved understanding of the glutamate mutase system (2007), J. Am. Chem. Soc., 129, 1623-1633.
[Chen 2008] Chen, H.P.; Hsu, H.J.; Hsu, F.C.; Lai, C.C.; Hsu, C.H. Interactions between coenzyme B analogs and adenosylcobalamin-dependent glutamate mutase from Clostridium tetanomorphum (2008), FEBS J., 275, 5960-5968.
[Kozlowski 2010] Kozlowski, P.M.; Kamachi, T.; Kumar, M.; Nakayama, T.; Yoshizawa, K. Theoretical analysis of the diradical nature of adenosylcobalamin cofactor-tyrosine complex in B12-dependent mutases: inspiring PCET-driven enzymatic catalysis (2010), J. Phys. Chem. B, 114, 5928-5939.
[Rommel 2011] Rommel, J.B.; Kaestner, J. The fragmentation-recombination mechanism of the enzyme glutamate mutase studied by QM/MM simulations (2011), J. Am. Chem. Soc., 133, 10195-10203.
[Rommel 2012] Rommel, J.B.; Liu, Y.; Werner, H.J.; Kaestner, J. Role of tunneling in the enzyme glutamate mutase (2012), J. Phys. Chem. B, 116, 13682-13689.
[Wang 2015] Wang, J.; Zhang, K. Production of mesaconate in Escherichia coli by engineered glutamate mutase pathway (2015), Metab. Eng., 30, 190-196 .